One subsystem of iAB_RBC_283, a genome-scale metabolic model of Homo sapiens: 5 reactions and 2 genes.

1. Carnitine octadecenoyl transferase
   L-Carnitine + Octadecenoyl-CoA (n-C18:1CoA) => CoA + Octadecenoyl carnitine  (cytosol)
   Genes: CPT1A
   MetaNetX MNXR96396

2. Carnitine octadecenoyl transferase
   CoA + Octadecenoyl carnitine => L-Carnitine + Octadecenoyl-CoA (n-C18:1CoA)  (cytosol)
   Genes: CPT2
   MetaNetX MNXR96396

3. Carnitine O-palmitoyltransferase, EC 2.3.1.21
   L-Carnitine + Palmitoyl-CoA (n-C16:0CoA) => CoA + L-Palmitoylcarnitine  (cytosol)
   Genes: CPT1A
   MetaNetX MNXR96384

4. C160 reverse, EC 2.3.1.21
   CoA + L-Palmitoylcarnitine => L-Carnitine + Palmitoyl-CoA (n-C16:0CoA)  (cytosol)
   Genes: CPT2
   MetaNetX MNXR96384

5. Carnitine O-palmitoyltransferase
   L-Carnitine + Linoleic coenzyme A => CoA + Linoleyl carnitine  (cytosol)
   Genes: CPT1A
   MetaNetX MNXR101105

Genes: CPT1A, CPT2

Subsystem: Carnitine shuttle